1,4-dihydroxy-2-naphthoate biosynthesis in Pectobacterium carotovorum subsp. carotovorum (strain PC1)

Class: Quinol/quinone metabolism

Sub-pathway: 1,4-dihydroxy-2-naphthoate from chorismate
Step 2 of 7: 2-succinyl-5-enolpyruvyl-6-hydroxy-3-cyclohexene-1-carboxylate synthase, gene menD (PC1_1111), UniProt C6DBP2, EC 2.2.1.9
  isochorismate + 2-oxoglutarate + H(+) = 5-enolpyruvoyl-6-hydroxy-2-succinyl-cyclohex-3-ene-1-carboxylate + CO2 [RHEA:25593]
  Cofactors: Mg(2+), Mn(2+), thiamine diphosphate
  Function: Catalyzes the thiamine diphosphate-dependent decarboxylation of 2-oxoglutarate and the subsequent addition of the resulting succinic semialdehyde-thiamine pyrophosphate anion to isochorismate to yield 2-succinyl-5-enolpyruvyl-6-hydroxy-3-cyclohexene-1-carboxylate (SEPHCHC).
  Evidence for the pathway: by sequence model
Step 4 of 7: o-succinylbenzoate synthase, gene menC (PC1_1114), UniProt C6DBP5, EC 4.2.1.113
  (1R,6R)-6-hydroxy-2-succinyl-cyclohexa-2,4-diene-1-carboxylate = 2-succinylbenzoate + H2O [RHEA:10196]
  Cofactors: a divalent metal cation
  Function: Converts 2-succinyl-6-hydroxy-2,4-cyclohexadiene-1-carboxylate (SHCHC) to 2-succinylbenzoate (OSB).
  Evidence for the pathway: by sequence model
